Proteomic response to 5,6-dimethylxanthenone 4-acetic acid (DMXAA, vadimezan) in human non-small cell lung cancer A549 cells determined by the stable-isotope labeling by amino acids in cell culture (SILAC) approach
Proteomic response to 5,6-dimethylxanthenone 4-acetic acid (DMXAA, vadimezan) in human non-small cell lung cancer A549 cells determined by the stable-isotope labeling by amino acids in cell culture (SILAC) approach. Shu-Ting Pan, et al. Drug Des Devel Ther. 2015;9:937-968. PMC4338781, F3

Proteomic analysis revealed a network of signaling pathways regulated by DMXAA in A549 cells.Note: The network of signaling pathways was analyzed by ingenuity pathway analysis according to the 588 protein molecules regulated by DMXAA in A549 cells.Abbreviation: DMXAA, 5,6-dimethylxanthenone 4-acetic acid; mTOR, mammalian target of rapamycin; ILK, integrin-linked kinase; Nrf2, nuclear factor erythroid 2-related factor 2; eIF, eukaryotic initiation factor; S6K, p70S6 kinase.

Automatic matches of the figure's words to Homo sapiens gene names (unchecked): ELF4, ELF2, RHO, MTOR, ILK
